References for The Silicon Transporter (Sit) Family (TC 2.A.32)
============================================================

Durak, G.M., A.R. Taylor, C.E. Walker, I. Probert, C. de Vargas, S. Audic, D. Schroeder, C. Brownlee, and G.L. Wheeler. (2016). A role for diatom-like silicon transporters in calcifying coccolithophores. Nat Commun 7: 10543.
Hildebrand, M., B.E. Volcani, W. Gassmann and J.I. Schroeder (1997). A gene family of silicon transporters. Nature 385: 688—689.
Hildebrand, M., K. Dahlin and B.E. Volcani (1998). Characterization of a silicon transporter gene family in Cylindrotheca fusiformis: sequences, expression analysis, and identification of homologs in other diatoms. Mol. Gen. Genet. 260: 480-486.
Knight, M.J., B.J. Hardy, G.L. Wheeler, and P. Curnow. (2022). Computational modelling of diatom silicic acid transporters predicts a conserved fold with implications for their function and evolution. Biochim. Biophys. Acta. Biomembr 184056. [Epub: Ahead of Print]
Marron, A.O., S. Ratcliffe, G.L. Wheeler, R.E. Goldstein, N. King, F. Not, C. de Vargas, and D.J. Richter. (2016). The Evolution of Silicon Transport in Eukaryotes. Mol Biol Evol. [Epub: Ahead of Print]
Shcherbakova, T.A., I.u.A. Masiukova, T.A. Safonova, D.P. Petrova, A.L. Vereshchagin, T.V. Minaeva, R.V. Adel''shin, T.I. Triboĭ, I.V. Stonik, N.A. Aĭzdaĭcher, M.V. Kozlov, E.V. Likhoshvaĭ, and M.A. Grachev. (2006). [Conservative motif CMLD in silicic acid transport proteins of diatom algae]. Mol Biol (Mosk) 39: 303-316.
Thamatrakoln, K., and M. Hildebrand. (2005). Approaches for functional characterization of diatom silicic acid transporters. J. Nanosci. Nanotechnol. 5: 158-166.